MetaCyc pathway: fatty acid α-oxidation III

9 reactions in ModelSEED biochemistry, ordered through shared intermediates.

1. rxn19282 | Phytoceramidase | H2O + Phytoceramides <=> Phytosphingosine + Carboxylates | EC 3.5.1.23
2. rxn26740 | RXN3O-4042.c | Phytoceramides <=> Alpha-hydroxyphytoceramides
3. rxn45820 | unnamed reaction | H2O + Alpha-hydroxyphytoceramides <=> Phytosphingosine + 2-Hydroxy carboxylate
4. rxn41318 | unnamed reaction | O2 + 2 H+ + 2 FERROCYTOCHROME-B5 + Phytoceramides <=> H2O + Alpha-hydroxyphytoceramides + 2 FERRICYTOCHROME-B5 | EC 1.14.18.6
5. rxn42869 | straight chain (R)-2-hydroxy fatty acyl-CoA ligase | ATP + CoA + 2R-HYDROXY-FATTY-ACIDS <=> PPi + AMP + R2-2OH-Straight-Chain-234-Sat-FA-CoA
6. rxn44797 | unnamed reaction | R2-2OH-Straight-Chain-234-Sat-FA-CoA <=> Formyl-CoA + Long-chain aldehyde
7. rxn00372 | Formyl-CoA hydrolase | H2O + Formyl-CoA => CoA + Formate + H+ | EC 3.1.2.10
8. rxn42318 | fatty aldehyde dehydrogenase | H2O + NAD + Long-chain aldehyde <=> NADH + H+ + Higher fatty acid
9. rxn46261 | straight chain fatty acyl-CoA ligase | ATP + CoA + Higher fatty acid <=> PPi + AMP + H+ + Short-chain acyl-CoA

Classes: Fatty Acid Degradation; Fatty Acid and Lipid Degradation; Degradation/Utilization/Assimilation